MNXR178277: RXN-8980.c

Reaction: L-alanine (MNXM1105732) + 5-oxooctanal (MNXM38178) = H2 (MNXM1108018) + 8-aminooctan-4-one (MNXM14842) + pyruvate (MNXM23)
Not balanced or not checked.
Compounds:
- L-alanine (MNXM1105732; chebi:57972), C3H7NO2, charge 0, SMILES C[C@H]([NH3+])C(=O)[O-]
- 5-oxooctanal (MNXM38178; metacycM:CPD-9422), C8H14O2, charge 0, SMILES CCCC(=O)CCCC=O
- H2 (MNXM1108018; chebi:18276), H2, charge 0, SMILES [H][H]
- 8-aminooctan-4-one (MNXM14842; metacycM:CPD-9423), C8H18NO, charge 1, SMILES CCCC(=O)CCCC[NH3+]
- pyruvate (MNXM23; chebi:15361), C3H3O3, charge -1, SMILES CC(=O)C(=O)[O-]

The same reaction in each source database:
- ModelSEED rxn28410 (RXN-8980.c): L-Alanine + 2 H+ + 5-ketooctanal = Pyruvate + H2 + 5-aminooctanal
